# PCDHGC5
Type: protein
Organism: Homo sapiens
Identifier: Q9Y5F6
Protein name: Protocadherin gamma-C5

Curated causal relations that act on it:
1. PCDHA10 (Protocadherin alpha-10) up-regulates the activity of PCDHGC5 by binding.
  Evidence (PMID 16697637; Homo sapiens, central nervous system): The clustered protocadherins comprise the largest subfamily of the cadherin superfamily and are predominantly expressed in the nervous system. Pcdh-alpha proteins interact with beta1-integrin to promote cell adhesion. They also form oligomers with Pcdh-gamma proteins at the same membrane sites.
2. PCDHA2 (Protocadherin alpha-2) up-regulates the activity of PCDHGC5 by binding.
  Evidence (PMID 16697637; Homo sapiens, central nervous system): The clustered protocadherins comprise the largest subfamily of the cadherin superfamily and are predominantly expressed in the nervous system. Pcdh-alpha proteins interact with beta1-integrin to promote cell adhesion. They also form oligomers with Pcdh-gamma proteins at the same membrane sites.